Pathway: tetrahydrofolate interconversion
Organism: Mycobacterium sp. (strain JLS)

Class: One-carbon metabolism

Member: Bifunctional protein FolD, gene folD (Mjls_1231), UniProt A3PVV6, EC 1.5.1.5, 3.5.4.9
  (6R)-5,10-methylene-5,6,7,8-tetrahydrofolate + NADP(+) = (6R)-5,10-methenyltetrahydrofolate + NADPH [RHEA:22812]
  (6R)-5,10-methenyltetrahydrofolate + H2O = (6R)-10-formyltetrahydrofolate + H(+) [RHEA:23700]
  Evidence for the pathway: by sequence model
